Possible Homo sapiens genes, matched automatically to the figure's text: USP1, RAD18, PCNA, REV1, FAAP20, POLN
Possible Mus musculus genes, matched automatically to the figure's text: Usp1, Rad18, Pcna, fa, Rev1, Faap20, Poln

Caption: Replication forks may inevitably encounter DNA adducts that are not repaired (such as a 6–4 photoproduct). These lesions block high fidelity polymerases, potentially leading to replication fork stalling, gaps in replicated DNA, and the generation of DNA double-strand breaks (DSBs). Current models suggest that replication fork stalling uncouples the replicative helicase from normal high fidelity DNA polymerases resulting in further unwinding of the double helix and the creation of abnormal large stretches of single stranded DNA (ssDNA). These single-stranded, unreplicated regions become coated with the ssDNA binding protein Replication protein A (RPA) which serves to initiate ATR signaling, as well as recruit the RAD18 E3 ubiquitin ligase to trigger the postreplication repair pathway which includes TLS. Together, the E3 ubiquitin ligase RAD18 and the RAD6 E2 ubiquitin conjugating enzyme monoubiquitinate PCNA on Lys-164, the latter a homotrimeric protein that functions as an auxiliary factor for DNA polymerases. This event is thought to operate as a molecular switch from normal DNA replication to the TLS. In this example of the two polymerase model for lesion bypass across a 6–4 photoproduct, Polymerase eta (Polη) inserts a nucleotide directly opposite the lesion and requires an additional TLS polymerase, such as DNA polymerase zeta (Polζ), to extend beyond the insertion. REV1 facilitates the exchange from Polη to Polζ which subsequently performs the extension step beyond the inserted nucleotide opposite the damaged base. Lesion bypass of DNA adducts may be executed with high fidelity or can lead to mutations that promote carcinogenesis. The Fanconi anemia (FA) core complex plays an important role localizing REV1 to stalled replication forks via interaction with the FA core complex-associated FAAP20 protein. The deubiquitinase protein USP1 maintains PCNA in a non-ubiquitinated state thereby minimizing TLS activity in the cell under normal conditions. USP1 proteins levels are reduced following UV exposure thereby shifting the balance towards PCNA ubiquitination by RAD18 and RAD6. ELG1 is an alternative component of the replication factor C complex (which loads PCNA onto DNA) and associates with the USP1-UAF1 complex to down regulate PCNA monubiquitination and TLS. Potential outcomes of TLS activity or lack of TLS activity are illustrated.
Paper: The roles of DNA polymerase ζ and the Y family DNA polymerases in promoting or preventing genome instability. Shilpy Sharma, et al. Mutat Res. ;0:97-110. PMC3616148, F2
Pathway figure: Roles of DNA polymerase ζ and the Y family DNA polymerases in promoting or preventing genome instability
